Pathway: tetrahydrofolate interconversion
Organism: Shewanella frigidimarina (strain NCIMB 400)

Class: One-carbon metabolism

Member: Bifunctional protein FolD, gene folD (Sfri_2598), UniProt Q07ZX6, EC 1.5.1.5, 3.5.4.9
  (6R)-5,10-methylene-5,6,7,8-tetrahydrofolate + NADP(+) = (6R)-5,10-methenyltetrahydrofolate + NADPH [RHEA:22812]
  (6R)-5,10-methenyltetrahydrofolate + H2O = (6R)-10-formyltetrahydrofolate + H(+) [RHEA:23700]
  Function: Catalyzes the oxidation of 5,10-methylenetetrahydrofolate to 5,10-methenyltetrahydrofolate and then the hydrolysis of 5,10-methenyltetrahydrofolate to 10-formyltetrahydrofolate.
  Evidence for the pathway: by sequence model
Member: Serine hydroxymethyltransferase, gene glyA (Sfri_1033), UniProt Q086C9, EC 2.1.2.1
  (6R)-5,10-methylene-5,6,7,8-tetrahydrofolate + glycine + H2O = (6S)-5,6,7,8-tetrahydrofolate + L-serine [RHEA:15481]
  Cofactors: pyridoxal 5'-phosphate
  Location: Cytoplasm
  Evidence for the pathway: by sequence model
